Disruption, Progenitor cells of second heart field
Key event 1682, AOP-Wiki

Level of organisation: Cellular
Upstream events: Decreased, all-trans retinoic acid (atRA) concentration
Downstream events: Neural crest cell migration, reduced

Part of:
- TBX1 inhibition leading to congenital cardiac conotruncal anomalies (AOP 304, as key event)
- Inhibition of RALDH2 causes reduced all-trans retinoic acid levels, leading to transposition of the great arteries (AOP 436, as key event)

How it works:
The first heart field (FHF) and second heart field (SHF) can be distinguished in the cardiac crescent and reside in a horseshoe shaped form (Brade et al., 2018). The SHF cells will stay in a proliferative state until they enter the heart tube to differentiate (Brade et al., 2018). The SHF promotes heart tube elongation at the venous and arterial poles and contributes to the sub pulmonary myocardium (el Robrini et al., 2016; S. Wang & Moise, 2019). The SHF will contribute to the right ventricle and outflow tract (Carlson, 2018).
The SHF progenitors facilitate development of the outflow tract, atrium and right ventricle (S. Wang & Moise, 2019). The SHF contributes to the distal myocardium of the OFT and the mesodermal part of great vessel smooth muscles (Buckingham et al., 2005; Choudhary et al., 2009; Dyer & Kirby, 2009). The anterior heart field (AHF) within the SHF gives rise to the OFT and the right ventricle (Kelly et al., 2001; Meilhac et al., 2004; Zaffran et al., 2004). Mef2c positive cells are specific to the AHF (Dodou et al., 2004; Verzi et al., 2005). The AHF requires hedgehog (Hh) signaling from the pharyngeal endoderm for OFT septation but not for OFT elongation (Goddeeris et al., 2007).

References:
Brade, T., Pane, L. S., Moretti, A., Chien, K. R., & Laugwitz, K.-L. (2018). Embryonic Heart Progenitors and Cardiogenesis. 1–18. https://doi.org/10.1101/cshperspect.a013847
Buckingham, M., Meilhac, S., & Zaffran, S. (2005). Building the mammalian heart from two sources of myocardial cells. Nature Reviews. Genetics, 6(11), 826–835. https://doi.org/10.1038/NRG1710
Carlson, B. M. (2018). Human Embryology and Developmental biology E-book. https://books.google.com/books?hl=nl&lr=&id=iyx6DwAAQBAJ&oi=fnd&pg=PP1&dq=carlson+human+embryology&ots=ZCgJJZr-17&sig=LXSoOfaYSNJLoFYaiiJHeqrNyw4
Choudhary, B., Zhou, J., Li, P., Thomas, S., Kaartinen, V., & Sucov, H. M. (2009). Absence of TGFbeta signaling in embryonic vascular smooth muscle leads to reduced lysyl oxidase expression, impaired elastogenesis, and aneurysm. Genesis (New York, N.Y. : 2000), 47(2), 115–121. https://doi.org/10.1002/DVG.20466
Dodou, E., Verzi, M. P., Anderson, J. P., Xu, S. M., & Black, B. L. (2004). Mef2c is a direct transcriptional target of ISL1 and GATA factors in the anterior heart field during mouse embryonic development. Development (Cambridge, England), 131(16), 3931–3942. https://doi.org/10.1242/DEV.01256
Dyer, L. A., & Kirby, M. L. (2009). The role of secondary heart field in cardiac development. Developmental Biology, 336(2), 137–144. https://doi.org/10.1016/J.YDBIO.2009.10.009
el Robrini, N., Etchevers, H. C., Ryckebüsch, L., Faure, E., Eudes, N., Niederreither, K., Zaffran, S., & Bertrand, N. (2016). Cardiac outflow morphogenesis depends on effects of retinoic acid signaling on multiple cell lineages. Developmental Dynamics, 245(3), 388–401. https://doi.org/10.1002/dvdy.24357
Goddeeris, M. M., Schwartz, R., Klingensmith, J., & Meyers, E. N. (2007). Independent requirements for Hedgehog signaling by both the anterior heart field and neural crest cells for outflow tract development. Development (Cambridge, England), 134(8), 1593–1604. https://doi.org/10.1242/DEV.02824
Kelly, R. G., Brown, N. A., & Buckingham, M. E. (2001). The arterial pole of the mouse heart forms from Fgf10-expressing cells in pharyngeal mesoderm. Developmental Cell, 1(3), 435–440. https://doi.org/10.1016/S1534-5807(01)00040-5
Meilhac, S. M., Esner, M., Kelly, R. G., Nicolas, J. F., & Buckingham, M. E. (2004). The clonal origin of myocardial cells in different regions of the embryonic mouse heart. Developmental Cell, 6(5), 685–698. https://doi.org/10.1016/S1534-5807(04)00133-9
Verzi, M. P., McCulley, D. J., de Val, S., Dodou, E., & Black, B. L. (2005). The right ventricle, outflow tract, and ventricular septum comprise a restricted expression domain within the secondary/anterior heart field. Developmental Biology, 287(1), 134–145. https://doi.org/10.1016/J.YDBIO.2005.08.041
Wang, S., & Moise, A. R. (2019). Recent insights on the role and regulation of retinoic acid signaling during epicardial development. Genesis, 57(7). https://doi.org/10.1002/dvg.23303
Zaffran, S., Kelly, R. G., Meilhac, S. M., Buckingham, M. E., & Brown, N. A. (2004). Right ventricular myocardium derives from the anterior heart field. Circulation Research, 95(3), 261–268. https://doi.org/10.1161/01.RES.0000136815.73623.BE